Central nervous system and periphery sequestrated by the blood-brain-barrier and the microbiota-gut-brain axis
Searching for Peripheral Biomarkers in Neurodegenerative Diseases: The Tryptophan-Kynurenine Metabolic Pathway. Nóra Török, et al. Int J Mol Sci. 2020 Dec;21(24):9338. PMC7762583, F2

The central nervous system and periphery sequestrated by the blood-brain-barrier and the microbiota-gut-brain axis. The impermeable peripheral metabolites are sequestrated from the central nervous system (CNS) by the blood-brain barrier (BBB). The gastrointestinal microbiota changes the composites of the peripheral metabolites. Tryptophan (TRP), kynurenine (KYN), 3-hydroxykynurenine (3-HK) are permeable, but kynurenic acid (KYNA) and quinolinic acid (QUIN) are impermeable to the BBB. When the integrity of the BBB is compromised such as in inflammation, the microbiota influences the brain function and thus behavior through the microbiota-gut-brain axis. TDO: tryptophan 2,3-dioxygenas; IDO: indoleamine 2,3-dioxygenase.

Candidate Homo sapiens genes, from OCR of the figure and alias matching: TYRP1, TDO2
